AgaR2 regulon
Enterococcus faecium DO, RegPrecise 3

Biological process: N-acetylgalactosamine utilization
Effector: N-acetylgalactosamine-6-phosphate
Regulator family: GntR/Others
Regulator locus tag: EfaeDRAFT_2711
Regulog: AgaR2 - Enterococcaceae
Regulator type: Transcription factor
Size: 3 genes in 1 operons
Method: comparative genomics reconstruction; positions are relative to the first gene's start codon

Regulated operons:
Operon agaR2-agaS-agaY
  Site: ATTGTGGTTATAGCCAGTTA at -32 (score 5)
  agaR2 (EfaeDRAFT_2711): N-acetylgalactosamine utilization transcriptional regulator AgaR2, GntR family
  agaS (EfaeDRAFT_2712): Predicted galactosamine-6-phosphate isomerase (EC 5.3.1.-)
  agaY (EfaeDRAFT_2713): Tagatose 1,6-diphosphate aldolase (EC 4.1.2.40)
